# pentanamidase
EC 3.5.1.50
Class: Hydrolases > Acting on carbon-nitrogen bonds, other than peptide bonds > In linear amides
Systematic name: pentanamide amidohydrolase
Also called: valeramidase

Reaction:
* pentanamide + H2O = pentanoate + NH3

Reactions in KEGG:
* Pentanamide + H2O <=> Pentanoate + Ammonia (R02938)

Substrates:
* pentanamide; H2O

Products:
* pentanoate; NH3

Comment:
* Also acts, more slowly, on other short-chain aliphatic amides. Different from EC 3.5.1.49 formamidase.

History:
* EC 3.5.1.50 created 1984

References:
* Friedich CG and Mitrenga G. Utilization of aliphatic amides and formation of two different amidases by Alcaligenes eutrophus. J Gen Microbiol 125:367-374 (1981)
